Curated chemical-gene interactions, Comparative Toxicogenomics Database (part 15 of 18)
Organism: Homo sapiens

- Cadmium Chloride affects the reaction [the compound results in increased phosphorylation of MDM2 protein] (PMID 25744307)
- MDM2 mutant form promotes the reaction [the compound results in increased expression of TP53 protein] (PMID 20840854)
- Simvastatin promotes the reaction [the compound promotes the reaction [TP53 protein binds to MDM2 protein]] (PMID 15625077)
- TP53 affects the reaction [the compound results in increased expression of MDM2 mRNA] (PMID 10837373)
- U 0126 inhibits the reaction [the compound results in increased phosphorylation of MDM2 protein] (PMID 20840854)
- METTL3 protein promotes the reaction [[sodium arsenite co-treated with the compound] results in increased expression of NANOG protein] (PMID 37972769)
- METTL3 protein promotes the reaction [[sodium arsenite co-treated with the compound] results in increased expression of POU5F1 protein] (PMID 37972769)
- [sodium arsenite co-treated with the compound] results in increased expression of METTL3 protein (PMID 37972769)
- MIR638 mRNA results in increased susceptibility to the compound (PMID 22048643)
- [the compound co-treated with dibenzo(a,l)pyrene] results in increased expression of MMP3 mRNA (PMID 17690111)
- U 0126 inhibits the reaction [the compound results in increased expression of MMP9 mRNA] (PMID 25724548)
- MPO gene SNP affects the susceptibility to the compound (PMID 11408343)
- [4-(N-methyl-N-nitrosamino)-1-(3-pyridyl)-1-butanone co-treated with the compound] results in increased expression of MRPL41 mRNA (PMID 21882252)
- Catechin inhibits the reaction [[4-(N-methyl-N-nitrosamino)-1-(3-pyridyl)-1-butanone co-treated with the compound] results in increased expression of MRPL41 mRNA] (PMID 21882252)
- MSH2 protein affects the susceptibility to the compound (PMID 22382310)
- the compound promotes the reaction [Arecoline results in increased expression of MT1A mRNA] (PMID 17418620)
- [4-(N-methyl-N-nitrosamino)-1-(3-pyridyl)-1-butanone co-treated with the compound] results in increased expression of MT1E mRNA (PMID 21882252)
- [the compound co-treated with 1,2,5,6-dibenzanthracene] affects the expression of MT1E mRNA (PMID 17690111)
- [the compound co-treated with 1-methylphenanthrene] affects the expression of MT1E mRNA (PMID 17690111)
- [the compound co-treated with benzo(b)fluoranthene] affects the expression of MT1E mRNA (PMID 17690111)
- [the compound co-treated with dibenzo(a,l)pyrene] affects the expression of MT1E mRNA (PMID 17690111)
- Catechin inhibits the reaction [[4-(N-methyl-N-nitrosamino)-1-(3-pyridyl)-1-butanone co-treated with the compound] results in increased expression of MT1E mRNA] (PMID 21882252)
- [the compound co-treated with dibenzo(a,l)pyrene] results in increased expression of MT2A mRNA (PMID 17690111)
- Sirolimus inhibits the reaction [[[sodium arsenite results in increased abundance of Arsenic] which co-treated with the compound] results in increased phosphorylation of MTOR protein] (PMID 32802178)
- [[sodium arsenite results in increased abundance of Arsenic] which co-treated with the compound] results in increased phosphorylation of MTOR protein (PMID 32802178)
- Wortmannin inhibits the reaction [[[sodium arsenite results in increased abundance of Arsenic] which co-treated with the compound] results in increased phosphorylation of MTOR protein] (PMID 32802178)
- Acetylcysteine inhibits the reaction [the compound results in increased expression of MUC5AC mRNA] (PMID 20709182, 33421718)
- Acetylcysteine inhibits the reaction [the compound results in increased expression of MUC5AC protein] (PMID 33421718)
- alizarin inhibits the reaction [the compound results in increased expression of MUC5AC mRNA] (PMID 33421718)
- alizarin inhibits the reaction [the compound results in increased expression of MUC5AC protein] (PMID 33421718)
- MitoTEMPO inhibits the reaction [the compound results in increased expression of MUC5AC mRNA] (PMID 33421718)
- MitoTEMPO inhibits the reaction [the compound results in increased expression of MUC5AC protein] (PMID 33421718)
- Resveratrol inhibits the reaction [the compound results in increased expression of MUC5AC mRNA] (PMID 20709182, 33421718)
- Resveratrol inhibits the reaction [the compound results in increased expression of MUC5AC protein] (PMID 33421718)
- StemRegenin 1 inhibits the reaction [the compound results in increased expression of MUC5AC protein] (PMID 33421718)
- U 0126 inhibits the reaction [the compound results in increased expression of MUC5AC mRNA] (PMID 33421718)
- U 0126 inhibits the reaction [the compound results in increased expression of MUC5AC protein] (PMID 33421718)
- [Soot co-treated with the compound] results in decreased expression of MVP protein modified form (PMID 24464499)
- [Soot co-treated with the compound] results in increased expression of MVP protein modified form (PMID 24464499)
- chlorophyllin inhibits the reaction [the compound results in increased expression of MX1 mRNA] (PMID 19152381)
- alpha-naphthoflavone inhibits the reaction [the compound results in decreased expression of MYOG protein] (PMID 24431215)
- Fulvestrant inhibits the reaction [the compound results in decreased expression of MYOG protein] (PMID 24431215)
- [sodium arsenite co-treated with the compound] results in increased expression of NANOG protein (PMID 37972769)
- NAT1 protein affects the susceptibility to the compound (PMID 18499698)
- [the compound co-treated with Butyric Acid] results in increased expression of NAT2 mRNA (PMID 30439556)
- [trichostatin A co-treated with the compound] results in increased expression of NAT2 mRNA (PMID 30439556)
- [Soot co-treated with the compound] results in decreased expression of NAV1 protein modified form (PMID 24464499)
- alpha-naphthoflavone inhibits the reaction [the compound results in increased expression of NCF1 mRNA] (PMID 19559082)
- Dactinomycin inhibits the reaction [the compound results in increased expression of NCF1 mRNA] (PMID 19559082)
- the compound inhibits the reaction [cobaltous chloride affects the localization of NCOA2 protein] (PMID 26350169)
- 2-methyl-2H-pyrazole-3-carboxylic acid (2-methyl-4-o-tolylazophenyl)amide inhibits the reaction [the compound affects the localization of NFE2L2 protein] (PMID 35405071)
- [2-methyl-2H-pyrazole-3-carboxylic acid (2-methyl-4-o-tolylazophenyl)amide inhibits the reaction [Ethanol co-treated with the compound]] which results in increased expression of NFE2L2 mRNA (PMID 35412187)
- [the compound co-treated with schizandrin B] results in increased expression of NFE2L2 mRNA (PMID 25946486)
- [the compound co-treated with schizandrin B] results in increased expression of NFE2L2 protein (PMID 25946486)
- [Ethanol co-treated with the compound] results in increased expression of NFE2L2 mRNA (PMID 35412187)
- kaempferol inhibits the reaction [the compound results in increased expression of NFE2L2 mRNA] (PMID 21256954)
- NFE2L2 mutant form inhibits the reaction [[the compound co-treated with schizandrin B] results in increased expression of NQO1 mRNA] (PMID 25946486)
- NFE2L2 mutant form inhibits the reaction [[the compound co-treated with schizandrin B] results in increased expression of NQO1 protein] (PMID 25946486)
- NFE2L2 mutant form inhibits the reaction [[the compound co-treated with schizandrin B] results in increased expression of SOD1 mRNA] (PMID 25946486)
- NFE2L2 protein promotes the reaction [Ketoconazole inhibits the reaction [the compound results in increased abundance of Reactive Oxygen Species]] (PMID 21753779)
- Quercetin inhibits the reaction [the compound results in increased expression of NFE2L2 mRNA] (PMID 21256954)
- [Resveratrol results in increased expression of and results in increased activity of NFE2L2 protein] which results in decreased susceptibility to the compound (PMID 22192953)
- [sulforaphane results in increased expression of and results in increased activity of NFE2L2 protein] which results in decreased susceptibility to the compound (PMID 22192953)
- [Air Pollutants results in increased abundance of [the compound co-treated with ceric oxide]] which results in decreased expression of NFKB1 protein (PMID 36982514)
- 2-(4-morpholinyl)-8-phenyl-4H-1-benzopyran-4-one promotes the reaction [the compound results in increased expression of NOS2 protein] (PMID 30726812)
- U 0126 inhibits the reaction [the compound results in increased phosphorylation of NOS3 protein] (PMID 24685774)
- [2-methyl-2H-pyrazole-3-carboxylic acid (2-methyl-4-o-tolylazophenyl)amide inhibits the reaction [Ethanol co-treated with the compound]] which results in increased expression of NQO1 mRNA (PMID 35412187)
- [the compound co-treated with Butyric Acid] results in increased activity of NQO1 protein (PMID 30439556)
- [the compound co-treated with schizandrin B] results in increased expression of NQO1 mRNA (PMID 25946486)
- [the compound co-treated with schizandrin B] results in increased expression of NQO1 protein (PMID 25946486)
- the compound promotes the reaction [Butyric Acid results in increased activity of NQO1 protein] (PMID 30439556)
- the compound promotes the reaction [Butyric Acid results in increased expression of NQO1 mRNA] (PMID 30439556)
- [Cadmium Chloride co-treated with the compound] results in increased expression of NQO1 mRNA (PMID 25170436)
- chlorophyllin inhibits the reaction [the compound results in increased expression of NQO1 mRNA] (PMID 19152381)
- cobaltous chloride inhibits the reaction [the compound results in increased expression of NQO1 mRNA] (PMID 14645679)
- Deferoxamine inhibits the reaction [the compound results in increased expression of NQO1 mRNA] (PMID 14645679)
- [Ethanol co-treated with the compound] results in increased expression of NQO1 mRNA (PMID 35412187)
- nickel chloride inhibits the reaction [the compound results in increased expression of NQO1 mRNA] (PMID 14645679)
- trichostatin A inhibits the reaction [the compound results in increased expression of NQO1 mRNA] (PMID 30439556)
- the compound binds to and results in increased activity of NR1I2 protein (PMID 23845848)
- NR1I2 protein results in decreased susceptibility to the compound (PMID 18381355)
- [the compound co-treated with fluoranthene] inhibits the reaction [pyrene results in increased expression of NR1I3 mRNA] (PMID 33249052)
- [the compound co-treated with pyrene] inhibits the reaction [fluoranthene results in increased expression of NR1I3 mRNA] (PMID 33249052)
- the compound inhibits the reaction [fluoranthene results in increased expression of NR1I3 mRNA] (PMID 33249052)
- the compound inhibits the reaction [pyrene results in increased expression of NR1I3 mRNA] (PMID 33249052)
- Acetylcysteine inhibits the reaction [the compound results in decreased expression of NR2E3 protein] (PMID 26149760)
- the compound inhibits the reaction [NR2E3 protein binds to NR2E3 protein] (PMID 26149760)
- S-ethyl glutathione inhibits the reaction [the compound results in decreased expression of NR2E3 protein] (PMID 26149760)
- the compound affects the reaction [Dexamethasone affects the expression of NR3C1 mRNA] (PMID 19463884)
- NRF1 mutant form inhibits the reaction [the compound results in decreased expression of TFAM protein] (PMID 21401886)
- NRF1 mutant form promotes the reaction [the compound results in increased abundance of Reactive Oxygen Species] (PMID 21401886)
- [Soot co-treated with the compound] results in decreased expression of NSFL1C protein (PMID 24464499)
- chlorophyllin inhibits the reaction [the compound results in increased expression of OAS1 mRNA] (PMID 19152381)
- chlorophyllin inhibits the reaction [the compound results in increased expression of OAS2 mRNA] (PMID 19152381)
- PARG affects the reaction [the compound results in increased expression of PFN1 protein] (PMID 25628927)
- PARG affects the reaction [the compound results in increased expression of PLS3 protein] (PMID 25628927)
- PARG affects the reaction [the compound results in increased expression of STOML2 protein] (PMID 25628927)
- PARG affects the reaction [the compound results in increased expression of TP53 mRNA] (PMID 22266578)
- PARG affects the reaction [the compound results in increased expression of TP53 protein] (PMID 22266578)
- PARG affects the reaction [the compound results in increased expression of TPT1 protein] (PMID 25628927)
- PARG affects the reaction [the compound results in increased expression of TRAP1 protein] (PMID 25628927)
- PARG results in increased susceptibility to the compound (PMID 22266578, 25628927, 27003318)
- 2,4,5,2',5'-pentachlorobiphenyl inhibits the reaction [the compound results in increased cleavage of PARP1 protein] (PMID 20840854)
- 3,4,5,3',4'-pentachlorobiphenyl inhibits the reaction [the compound results in increased cleavage of PARP1 protein] (PMID 20840854)
- [[ABT-737 co-treated with the compound] co-treated with [sodium arsenite results in increased abundance of Arsenic]] results in decreased cleavage of PARP1 protein (PMID 32802178)
- Curcumin inhibits the reaction [the compound results in increased expression of PARP1 protein] (PMID 24664296)
- PARP1 protein results in decreased susceptibility to the compound (PMID 19247804)
- Sirolimus inhibits the reaction [[[ABT-737 co-treated with the compound] co-treated with [sodium arsenite results in increased abundance of Arsenic]] results in decreased cleavage of PARP1 protein] (PMID 32802178)
- USP7 protein affects the reaction [[[ABT-737 co-treated with the compound] co-treated with [sodium arsenite results in increased abundance of Arsenic]] results in decreased cleavage of PARP1 protein] (PMID 32802178)
- Vitamin E inhibits the reaction [the compound results in increased expression of PARP1 protein] (PMID 24664296)
- Wortmannin inhibits the reaction [[[ABT-737 co-treated with the compound] co-treated with [sodium arsenite results in increased abundance of Arsenic]] results in decreased cleavage of PARP1 protein] (PMID 32802178)
- [the compound co-treated with benzo(b)fluoranthene] affects the expression of PCK2 mRNA (PMID 17690111)
- [the compound co-treated with dibenzo(a,l)pyrene] affects the expression of PCNA mRNA (PMID 17690111)
- [the compound co-treated with 4-(N-methyl-N-nitrosamino)-1-(3-pyridyl)-1-butanone] results in decreased expression of PCSK2 mRNA (PMID 20146248)
- [the compound co-treated with benzo(b)fluoranthene] affects the expression of PEPD mRNA (PMID 17690111)
- [4-(N-methyl-N-nitrosamino)-1-(3-pyridyl)-1-butanone co-treated with the compound] results in increased expression of PER1 mRNA (PMID 21882252)
- Catechin inhibits the reaction [[4-(N-methyl-N-nitrosamino)-1-(3-pyridyl)-1-butanone co-treated with the compound] results in increased expression of PER1 mRNA] (PMID 21882252)
- [Soot co-treated with the compound] results in increased expression of PFN2 protein modified form (PMID 24464499)
- the compound inhibits the reaction [16 alpha-ethyl-21-hydroxy-19-nor-4-pregnene-3,20-dione results in increased activity of PGR protein] (PMID 26022396)
- the compound inhibits the reaction [Estradiol results in increased expression of PGR mRNA] (PMID 10822009)
- [Soot co-treated with the compound] results in increased expression of PHGDH protein (PMID 24464499)
- chlorophyllin inhibits the reaction [the compound results in increased expression of PIGZ mRNA] (PMID 19152381)
- [Soot co-treated with the compound] results in increased expression of PLEC protein (PMID 24464499)
- 2,4,5,2',5'-pentachlorobiphenyl inhibits the reaction [the compound results in increased activity of PMAIP1 protein] (PMID 20840854)
- 3,4,5,3',4'-pentachlorobiphenyl inhibits the reaction [the compound results in increased activity of PMAIP1 protein] (PMID 20840854)
- [Air Pollutants results in increased abundance of the compound] which results in decreased expression of PON1 protein (PMID 36982514)
- [Air Pollutants results in increased abundance of [the compound co-treated with ceric oxide]] which results in decreased expression of PON3 protein (PMID 36982514)
- [sodium arsenite co-treated with the compound] results in increased expression of POU5F1 protein (PMID 37972769)
- the compound inhibits the reaction [Estradiol inhibits the reaction [Oleic Acid results in decreased expression of PPARA mRNA]] (PMID 31730885)
- the compound inhibits the reaction [Estradiol inhibits the reaction [Oleic Acid results in decreased expression of PPARA protein]] (PMID 31730885)
- [Soot co-treated with the compound] results in decreased activity of PPARG protein (PMID 24464499)
- chlorophyllin inhibits the reaction [the compound results in increased expression of PPM1F mRNA] (PMID 19152381)
- [Air Pollutants results in increased abundance of [the compound co-treated with ceric oxide]] which results in decreased oxidation of PRDX1 protein modified form (PMID 36982514)
- Quercetin inhibits the reaction [the compound results in increased expression of PRDX1 protein] (PMID 17292933)
- Quercetin inhibits the reaction [the compound results in decreased expression of PRDX2 protein] (PMID 17292933)
- [Soot co-treated with the compound] results in decreased expression of PSMC3 protein modified form (PMID 24464499)
- [Soot co-treated with the compound] results in increased expression of PSMC5 protein (PMID 24464499)
- PTGES3 protein affects the reaction [the compound results in increased abundance of Reactive Oxygen Species] (PMID 30204910)
- 2-(4-morpholinyl)-8-phenyl-4H-1-benzopyran-4-one promotes the reaction [the compound results in increased expression of PTGS2 protein] (PMID 30726812)
- [Docosahexaenoic Acids co-treated with the compound] results in increased expression of PTGS2 mRNA (PMID 25956473)
- [Docosahexaenoic Acids co-treated with the compound] results in increased expression of PTGS2 protein (PMID 25956473)
- Linoleic Acid inhibits the reaction [the compound results in increased expression of PTGS2 mRNA] (PMID 18001219)
- chlorophyllin inhibits the reaction [the compound results in increased expression of RAD51D mRNA] (PMID 19152381)
- 2,4,4'-trichlorobiphenyl promotes the reaction [the compound results in increased phosphorylation of and results in decreased activity of RAF1 protein] (PMID 20840854)
- 2,4,5,2',4',5'-hexachlorobiphenyl promotes the reaction [the compound results in increased phosphorylation of and results in decreased activity of RAF1 protein] (PMID 20840854)
- 2,4,5,2',5'-pentachlorobiphenyl promotes the reaction [the compound results in increased phosphorylation of and results in decreased activity of RAF1 protein] (PMID 20840854)
- the compound results in increased phosphorylation of and results in decreased activity of RAF1 protein (PMID 20840854)
- RAPGEF3 protein promotes the reaction [the compound results in increased transport of Calcium] (PMID 22167199)
- RAPGEF3 protein results in increased susceptibility to the compound (PMID 22167199)
- [Soot co-treated with the compound] results in decreased expression of RDX protein (PMID 24464499)
- alpha-naphthoflavone inhibits the reaction [the compound results in increased phosphorylation of RELA protein] (PMID 24431215)
- pyrrolidine dithiocarbamic acid inhibits the reaction [the compound results in increased phosphorylation of RELA protein] (PMID 24431215)
- [the compound co-treated with 4-(N-methyl-N-nitrosamino)-1-(3-pyridyl)-1-butanone] results in increased expression of RGMB mRNA (PMID 20146248)
- RNF2 protein results in decreased susceptibility to the compound (PMID 23712474)
- Sirolimus inhibits the reaction [[[sodium arsenite results in increased abundance of Arsenic] which co-treated with the compound] results in increased phosphorylation of RPS6KB1 protein] (PMID 32802178)
- [[sodium arsenite results in increased abundance of Arsenic] which co-treated with the compound] results in increased phosphorylation of RPS6KB1 protein (PMID 32802178)
- Wortmannin inhibits the reaction [[[sodium arsenite results in increased abundance of Arsenic] which co-treated with the compound] results in increased phosphorylation of RPS6KB1 protein] (PMID 32802178)
- the compound results in increased expression of and results in increased ubiquitination of S100A6 protein (PMID 23892563)
- [4-(N-methyl-N-nitrosamino)-1-(3-pyridyl)-1-butanone co-treated with the compound] results in increased expression of S100P mRNA (PMID 21882252)
- Catechin inhibits the reaction [[4-(N-methyl-N-nitrosamino)-1-(3-pyridyl)-1-butanone co-treated with the compound] results in increased expression of S100P mRNA] (PMID 21882252)
- [the compound co-treated with 1,2,5,6-dibenzanthracene] affects the expression of SAT1 mRNA (PMID 17690111)
- [the compound co-treated with 1-methylphenanthrene] affects the expression of SAT1 mRNA (PMID 17690111)
- [the compound co-treated with benzo(b)fluoranthene] affects the expression of SAT1 mRNA (PMID 17690111)
- [the compound co-treated with dibenzo(a,l)pyrene] affects the expression of SAT1 mRNA (PMID 17690111)
- [the compound co-treated with fluoranthene] affects the expression of SAT1 mRNA (PMID 17690111)
- [the compound co-treated with 1,2,5,6-dibenzanthracene] affects the expression of SCD mRNA (PMID 17690111)
- [the compound co-treated with benzo(b)fluoranthene] affects the expression of SCD mRNA (PMID 17690111)
- [Soot co-treated with the compound] results in decreased expression of SDHA protein modified form (PMID 24464499)
- [the compound co-treated with 1,2,5,6-dibenzanthracene] affects the expression of SERPINA3 mRNA (PMID 17690111)
- [the compound co-treated with 1-methylphenanthrene] affects the expression of SERPINA3 mRNA (PMID 17690111)
- [the compound co-treated with benzo(b)fluoranthene] affects the expression of SERPINA3 mRNA (PMID 17690111)
- [the compound co-treated with dibenzo(a,l)pyrene] affects the expression of SERPINA3 mRNA (PMID 17690111)
- [the compound co-treated with fluoranthene] affects the expression of SERPINA3 mRNA (PMID 17690111)
- [the compound co-treated with Calcitriol] results in increased expression of SERPINE1 mRNA (PMID 29524502)
- [the compound co-treated with Calcitriol] results in increased expression of SERPINE1 protein (PMID 29524502)
- [Air Pollutants results in increased abundance of [the compound co-treated with ceric oxide]] which results in decreased expression of SIRT2 protein (PMID 36982514)
- [the compound co-treated with benzo(b)fluoranthene] affects the expression of SLC22A3 mRNA (PMID 17690111)
- [2-methyl-2H-pyrazole-3-carboxylic acid (2-methyl-4-o-tolylazophenyl)amide inhibits the reaction [Ethanol co-treated with the compound]] which results in increased expression of SLC25A28 mRNA (PMID 35412187)
- [Ethanol co-treated with the compound] results in increased expression of SLC25A28 mRNA (PMID 35412187)
- [Ethanol co-treated with the compound] results in increased expression of SLC25A37 mRNA (PMID 35412187)
- [2-methyl-2H-pyrazole-3-carboxylic acid (2-methyl-4-o-tolylazophenyl)amide inhibits the reaction [Ethanol co-treated with the compound]] which results in increased expression of SLC40A1 mRNA (PMID 35412187)
- [the compound co-treated with dibenzo(a,l)pyrene] results in increased expression of SLC6A9 mRNA (PMID 17690111)
- 2-methyl-2H-pyrazole-3-carboxylic acid (2-methyl-4-o-tolylazophenyl)amide inhibits the reaction [the compound results in increased expression of SOCS3 protein] (PMID 31748929)
- the compound promotes the reaction [STAT3 protein binds to SOCS3 protein] (PMID 31748929)
- SOCS3 protein affects the reaction [the compound results in increased secretion of TNF protein] (PMID 31748929)
- [sodium arsenite results in increased abundance of Arsenic] promotes the reaction [the compound results in decreased expression of SOCS3 mRNA] (PMID 32062438)
- [sodium arsenite results in increased abundance of Arsenic] promotes the reaction [the compound results in decreased expression of SOCS3 protein] (PMID 32062438)
- SUV39H1 protein affects the reaction [[sodium arsenite results in increased abundance of Arsenic] promotes the reaction [the compound results in decreased expression of SOCS3 protein]] (PMID 32062438)
- [the compound co-treated with schizandrin B] results in increased expression of SOD1 mRNA (PMID 25946486)
- [Air Pollutants results in increased abundance of [the compound co-treated with ceric oxide]] which results in decreased expression of SOD2 protein (PMID 36982514)
- Methionine inhibits the reaction [the compound results in decreased expression of SOD2 protein] (PMID 22138271)
- [the compound co-treated with 1,2,5,6-dibenzanthracene] affects the expression of SPP1 mRNA (PMID 17690111)
- [the compound co-treated with 1-methylphenanthrene] affects the expression of SPP1 mRNA (PMID 17690111)
- [the compound co-treated with benzo(b)fluoranthene] affects the expression of SPP1 mRNA (PMID 17690111)
- [the compound co-treated with fluoranthene] affects the expression of SPP1 mRNA (PMID 17690111)
- [4-(N-methyl-N-nitrosamino)-1-(3-pyridyl)-1-butanone co-treated with the compound] results in increased expression of SPRR1B mRNA (PMID 21882252)
- Catechin inhibits the reaction [[4-(N-methyl-N-nitrosamino)-1-(3-pyridyl)-1-butanone co-treated with the compound] results in increased expression of SPRR1B mRNA] (PMID 21882252)
- Dasatinib inhibits the reaction [the compound results in increased phosphorylation of SRC protein] (PMID 29545172, 33393179)
- pinocembrin inhibits the reaction [the compound results in increased phosphorylation of SRC protein] (PMID 33393179)
- pinocembrin promotes the reaction [Dasatinib inhibits the reaction [the compound results in increased phosphorylation of SRC protein]] (PMID 33393179)
- the compound inhibits the reaction [Estradiol inhibits the reaction [Oleic Acid results in increased expression of SREBF1 mRNA]] (PMID 31730885)
- the compound inhibits the reaction [Estradiol inhibits the reaction [Oleic Acid results in increased expression of SREBF1 protein]] (PMID 31730885)
- Methionine inhibits the reaction [the compound results in increased expression of SRM protein] (PMID 22138271)
- [Soot co-treated with the compound] results in increased expression of SRPK1 protein modified form (PMID 24464499)
- chlorophyllin inhibits the reaction [the compound results in increased expression of STAT1 mRNA] (PMID 19152381)
- STAT4 gene SNP affects the susceptibility to the compound (PMID 28807506)
- [Butyric Acid co-treated with the compound] results in increased expression of SULT1A1 mRNA (PMID 30439556)
- SULT1A1 protein results in increased sulfation of the compound (PMID 11181495)
- SULT1A3 protein results in increased sulfation of the compound (PMID 11181495)
- the compound promotes the reaction [[sodium arsenite results in increased abundance of Arsenic] which results in increased expression of SUV39H1 mRNA] (PMID 32062438)
- [sodium arsenite results in increased abundance of Arsenic] promotes the reaction [the compound results in increased expression of SUV39H1 mRNA] (PMID 32062438)
- [[sodium arsenite results in increased abundance of Arsenic] which co-treated with the compound] results in increased expression of SUV39H1 protein (PMID 32062438)
- [Soot co-treated with the compound] results in increased expression of TAF15 protein modified form (PMID 24464499)
- [2-methyl-2H-pyrazole-3-carboxylic acid (2-methyl-4-o-tolylazophenyl)amide inhibits the reaction [Ethanol co-treated with the compound]] which results in decreased expression of TF mRNA (PMID 35412187)
- [the compound co-treated with benzo(b)fluoranthene] affects the expression of TF mRNA (PMID 17690111)
- [the compound co-treated with dibenzo(a,l)pyrene] affects the expression of TF mRNA (PMID 17690111)
- [the compound co-treated with 2-amino-1-methyl-6-phenylimidazo(4,5-b)pyridine] results in increased mutagenesis of TK1 gene (PMID 26091049)
- the compound affects the reaction [Lipopolysaccharides results in increased secretion of TNF protein] (PMID 17092623)
- beta Carotene promotes the reaction [the compound results in increased secretion of TNF protein] (PMID 21447443)
- pyrazolanthrone inhibits the reaction [the compound results in increased secretion of TNF protein] (PMID 21447443)
- pyrazolanthrone inhibits the reaction [beta Carotene promotes the reaction [the compound results in increased secretion of TNF protein]] (PMID 21447443)
- Quercetin inhibits the reaction [the compound results in increased secretion of TNF protein] (PMID 21447443)
- Quercetin inhibits the reaction [beta Carotene promotes the reaction [the compound results in increased secretion of TNF protein]] (PMID 21447443)
- [the compound co-treated with caffeic acid phenethyl ester] results in increased expression of TNFRSF10A mRNA (PMID 24289642)

Compound: Benzo(a)pyrene (MeSH D001564)
